Delineating the Role of the msaABCR Operon in Staphylococcal Overflow Metabolism
Delineating the Role of the msaABCR Operon in Staphylococcal Overflow Metabolism. Bibek G C, et al. Front Microbiol. 2022;13:914512. PMC9204165, F12

MsaB regulatory pathway during staphylococcal overflow metabolism. Pyruvate induces MsaB production, which, in turn, represses pyruvate catabolic pathways via the cidC and alsSD pathways by repressing CidR activity.

Automatic matches of the figure's words to Homo sapiens gene names (unchecked): ERVK-8, ERVK-10, ERVK-9, ERVK-21, ERVK-18, ERVK-25, ERVK-24, ERVK-19, FBP1, FOLR1, FOLR2, FUBP1, RAB14, HPR, F11, PTCRA
